PRAS40 signaling in tumor
PRAS40 signaling in tumor. Dan Lv, et al. Oncotarget. 2017 Sep 15;8(40):69076-69085. PMC5620322, F1

(A) Stimuli such as insulin and IGF-1 activate PI3K/Akt pathway, resulting in the phosphorylation of PRAS40 and TSC2. Phosphorylation of both PRAS40 and TSC2 reverses their suppression on the activation of mTOR pathway, including the phosphorylation of mTOR's downstream factors, such as 4E-BP1 and S6K. mTORC1 also phosphorylates PRAS40. The phosphorylation of PRAS40 promotes IRS1 expression and phosphorylation in turn through a positive control mechanism. (B) Unphosphorylated PRAS40 and TSC2 repress mTORC1 signaling. (C) Under certain conditions, phosphorylated PRAS40 promotes the signaling of IR/PI3K/Akt pathway and mTOR pathway through increasing IR phosphorylation. PRAS40 could be either phosphorylated by PIM1, PKM2 and DYRK3. IGF-1, insulin-like growth factor-1; TSC2, tumor sclerosis complex 2; 4E-BP1, eukaryotic translation initiation factor 4E-binding protein 1; S6K, ribosomal protein S6 kinases; IR, insulin receptor; PIM1, Proviral integration site for Moloney murine leukemia virus-1; PKM2, Pyruvate kinase M2; DYRK3, The dual specificity tyrosine-phosphorylation-regulated kinase 3.

Candidate Homo sapiens genes, from OCR of the figure and alias matching: IRS1, TSC2, RHEB, PIM1
Candidate Mus musculus genes, from OCR of the figure and alias matching: Irs1, Tsc2, Rheb, Pim1
